Local NMDA receptor-mediated Ca2+signaling in CaMKII translocation
CaMKII translocation requires local NMDA receptor-mediated Ca2+ signaling. Agnes Thalhammer, et al. EMBO J. 2006 Dec 13;25(24):5873-5883. PMC1698876, F5

Local NMDA receptor-mediated Ca2+signaling in CaMKII translocation. (A) In wild-type neurons, stimulation of NMDA receptors (NMDAR) leads to an increase in [Ca2+]i directly (i), as Ca2+ ions enter via the receptor to form a locally restricted Ca2+ hot-spot beneath the NMDAR channel mouth and indirectly (ii) as NMDAR activation triggers other Ca2+ sources. Consequently, CaMKII is translocated to the PSD (a) where it can directly interact with and bind to the NMDAR (b) in a process favored by phosphorylation at residue T286. The translocation is reversible and CaMKII dissociation from the PSD (c) is furthered by inhibitory autophosphorylation. (B) In cells with Ca2+-impermeable NMDARs the path (i) is defective and CaMKII translocation (a) is possibly counterbalanced by pathways (b) and (c). The wild-type phenotype can, therefore, be rescued either by the autophosphorylation-mimicking CaMKII mutant T286D, which strengthens interaction (b), or by the inhibitory autophosphorylation-deficient mutant TT305/306VA, which weakens pathway (c).
